Relations of Homo sapiens NFYA in Comparative Toxicogenomics Database, through Pathway Commons
This database curates links between chemicals and genes. Its gene-to-gene pairs are inferred by rule, often only because both genes are linked to the same chemical, so the cited papers may not show a direct effect.

NFYA controls expression of RRM2.
NFYA has its expression controlled by PPARA [PMID 19710929]; TP63 [PMID 20959455].
NFYA has its state changed by ABCB1 [PMID 15112361, 19009557]; CYP2A6 [PMID 11376561, 18212800, 27129209]; IFNA1 [PMID 16568373, 27129209]; IFNA13 [PMID 16568373, 27129209]; IFNG [PMID 16568373, 27129209]; OGA; SLC22A1 [PMID 19009557, 24947867]; SLC31A1 [PMID 20959455, 25594011]; SLCO1A2 [PMID 19009557, 24947867]; SLCO1B1 [PMID 19009557, 24947867]; SLCO1B3 [PMID 19009557, 24947867]; SLCO2A1 [PMID 19009557, 24947867]; SLCO2B1 [PMID 19009557, 24947867]; SLCO5A1 [PMID 19009557, 24947867]; TNFSF10 [PMID 11750847, 27129209]; TP53 [PMID 27129209].
NFYA is affected by (-)-demecolcine [PMID 23649840]; (-)-epigallocatechin 3-gallate [PMID 22079256]; 5-fluorouracil [PMID 27129209]; Aflatoxin B2 alpha [PMID 30157460]; Arsenic [PMID 25304211]; CGP 52608 [PMID 28238834]; FR900359 [PMID 37730182]; L-ascorbic acid [PMID 16443354]; N(alpha)-methyl-L-tryptophan [PMID 31054353]; N-methyl-N'-nitro-N-nitrosoguanidine [PMID 26921499]; aflatoxin B1 [PMID 27153756]; all-trans-retinoic acid [PMID 16443354, 23724009]; benzene [PMID 21382456]; benzo[a]pyrene [PMID 20064835, 26238291]; benzo[a]pyrene diol epoxide I [PMID 26238291]; caffeine [PMID 35688186]; cisplatin [PMID 20959455]; copper(II) sulfate [PMID 19549813]; curcumin [PMID 15713895]; cyclosporin A [PMID 25562108]; deoxynivalenol [PMID 33890134]; diazinon [PMID 22964155]; enzyme inhibitor [PMID 23301498]; ethyl methanesulfonate [PMID 23649840]; formaldehyde [PMID 20655997].
NFYA is affected by glycidyl methacrylate [PMID 36641056]; leflunomide [PMID 28988120]; methyl methanesulfonate [PMID 23649840]; methylmercury chloride [PMID 28001369]; mitomycin C [PMID 12760830]; nickel dichloride [PMID 17547211]; paracetamol [PMID 21420995, 33387578]; pesticide [PMID 30248838]; phenol [PMID 17547211]; pirinixic acid [PMID 19710929]; potassium chromate [PMID 22079256]; quercetin [PMID 19009557]; rifampicin [PMID 24552687]; sodium dodecyl sulfate [PMID 31734321]; urethane [PMID 28818685]; valproic acid [PMID 25979313, 28001369]; vorinostat [PMID 27188386].
NFYA is in a complex with CCNB1; RORA; RRM2; TP63; UBE2C.